TAP binding protein (tapasin)
KEGG ortholog K08058
Symbol: TAPBP

Pathways:
Antigen processing and presentation (map04612)
Human cytomegalovirus infection (map05163)
Herpes simplex virus 1 infection (map05168)
Epstein-Barr virus infection (map05169)
Human immunodeficiency virus 1 infection (map05170)

Diseases:
MHC class I deficiency (H00984)

Genes in model organisms:
Homo sapiens (human): TAPBP
Mus musculus (house mouse): Tapbp
Rattus norvegicus (rat): Tapbp
Danio rerio (zebrafish): tapbp.2, tapbp.1

Cross-references:
GO: 0023024 0042605 0062061
TC: 8.A.196.1.1 9.A.75.1.2

References:
Li S et al. Cloning and functional characterization of a subunit of the transporter associated with antigen processing. Proc Natl Acad Sci U S A 94:8708-13 (1997) PMID:9238042
